Caption: The multifunctional platelet. Following vascular wall injury, platelets undergo a sequence of functional responses, including adhesion, spreading, granule secretion, aggregation, exposure of a procoagulant surface, microparticle formation, and clot retraction (Harrison, 2005). Collectively, these events lead to the rapid formation of a haemostatic plug that occludes the site of injury and prevents blood loss (Rodgers, 1999). Alterations in one or more of these functions and/or in platelet number generally result in impaired haemostasis, with a consequent increased risk of bleeding. In contrast, a marked increase in platelet number or reactivity may promote inappropriate thrombus formation that may also develop within atherosclerotic plaques, leading to stroke and myocardial infarction, which represent two of the leading causes of cardiovascular morbidity and mortality (Michelson, 2002). Platelets also play a key role in tumor progression and metastasis. After tumor cells enter the bloodstream, they rapidly activate platelets, which form a protective coating that shields them from hemodynamic shear forces and the cytotoxic activity of NK cells (Michelson, 2002; Gay and Felding-Habermann, 2011). Once activated, platelets release a plethora of lipid mediators, including TXA2, ADP, and proteins, such as growth and angiogenic factors. Additionally, activated platelets shed extracellular vesicles that deliver several factors, including RNA, microRNAs, and proteins, to other cells. The activation of specific platelet receptors, such as those involved in TXA2 signaling pathways, contributes to tumor cell survival, proliferation, and metastatic potential (Nie et al., 2000). In addition, activated platelets contribute to metastatic progression by modulating the antitumor immune response. In particular, TXA2 released by activated platelets binds to the TP receptors on T cells, thereby triggering an immunosuppressive signaling cascade. This interaction activates ARHGEF1, a guanine nucleotide exchange factor that converts RhoA from its inactive GDP-bound form to its active GTP-bound state (Yang et al., 2025). Activation of RhoA inhibits kinase signaling pathways downstream of the T cell receptor (TCR), resulting in reduced T cell proliferation and effector functions and suppression of anti-metastatic immunity (Yang et al., 2025). Through this mechanism, platelets promote the survival of circulating tumor cells and facilitate their colonization of distant organs. Because TXA2 production by platelets depends on COX-1 activity, inhibition of this pathway by aspirin or selective COX-1 inhibitors effectively restores T cell–mediated antitumor immunity and counteracts metastatic progression (Yang et al., 2025)
Paper: The crucial role of thromboxane A2 in colorectal cancer development and metastasis: a key target for anticancer therapy. Sara Di Berardino, et al. Front Pharmacol. 2026 Apr 30;17(NA). PMC13171858, F1
Pathway figure: Multifunctional platelet
